MNXR146893: nucleoside-diphosphate kinase

Reaction: ATP + a nucleoside diphosphate = ADP + a nucleoside triphosphate
Mass and charge balanced.
Compounds:
- ATP (MNXM3; chebi:30616), C10H12N5O13P3, charge -4, SMILES NC1=NC=NC2=C1N=CN2[C@@H]1O[C@H](COP(=O)([O-])OP(=O)([O-])OP(=O)([O-])[O-])[C@@H](O)[C@H]1O
- a nucleoside diphosphate (MNXM735701; metacycM:Nucleoside-Diphosphates), C5H7O9P2*2, charge -3, SMILES [*][C@@H]1[C@H](O)[C@@H](COP(=O)([O-])OP(=O)([O-])[O-])O[C@H]1[*]
- ADP (MNXM40333; chebi:456216), C10H12N5O10P2, charge -3, SMILES NC1=NC=NC2=C1N=CN2[C@@H]1O[C@H](COP(=O)([O-])OP(=O)([O-])[O-])[C@@H](O)[C@H]1O
- a nucleoside triphosphate (MNXM729014; metacycM:Nucleoside-Triphosphates), C5H7O12P3*2, charge -4, SMILES [*][C@@H]1[C@H](O)[C@@H](COP(=O)([O-])OP(=O)([O-])OP(=O)([O-])[O-])O[C@H]1[*]
EC numbers: 2.7.4.6 (nucleoside-diphosphate kinase)

The same reaction in each source database:
- MetaCyc NUCLEOSIDE-DIP-KIN-RXN: a nucleoside diphosphate + ATP => a nucleoside triphosphate + ADP
